Epidermin biosynthesis: steps and enzymes across species

Class: Antibiotic biosynthesis. Curated in 1 organisms.

Members:
- Epidermin leader peptide-processing serine protease EpiP (EC 3.4.21.-), 1 protein
